MNXR174778: monosaccharide-transporting ATPase

Reaction: H(+) [side 1] + ADP [side 1] + D-glyceraldehyde [side 1] + phosphate [side 1] = ATP [side 1] + D-glyceraldehyde [side 2] + H2O [side 1]
Mass and charge balanced. Transport between compartments.
Compounds:
- H(+) (MNXM1; mnx:PROTON), H, charge 1, SMILES [H+]
- ADP (MNXM40333; chebi:456216), C10H12N5O10P2, charge -3, SMILES NC1=NC=NC2=C1N=CN2[C@@H]1O[C@H](COP(=O)([O-])OP(=O)([O-])[O-])[C@@H](O)[C@H]1O
- D-glyceraldehyde (MNXM435; chebi:17378), C3H6O3, charge 0, SMILES O=C[C@H](O)CO
- phosphate (MNXM9; chebi:43474), HO4P, charge -2, SMILES [H]OP(=O)([O-])[O-]
- ATP (MNXM3; chebi:30616), C10H12N5O13P3, charge -4, SMILES NC1=NC=NC2=C1N=CN2[C@@H]1O[C@H](COP(=O)([O-])OP(=O)([O-])OP(=O)([O-])[O-])[C@@H](O)[C@H]1O
- H2O (WATER; mnx:WATER), H2O, charge 0, SMILES [H]O[H]
EC numbers: 3.6.3.17 (Transferred entry: 7.5.2.8)

The same reaction in each source database:
- ModelSEED rxn18458 (monosaccharide-transporting ATPase; 3.6.3.17-RXN.ce.metaexp.GLYCERALD_GLYCERALD; ATP phosphohydrolase (monosaccharide-importing)): H2O [inside] + ATP [inside] + D-Glyceraldehyde [outside] = ADP [inside] + Phosphate [inside] + H+ [inside] + D-Glyceraldehyde [inside]
